Reaction: 1-hydroxyneurosporene (MNXM1364475) = all-trans-neurosporene (MNXM1370532) + H2O (WATER)
Mass and charge balanced.

The same reaction in each source database:
- MetaCyc: 1-hydroxyneurosporene <= all-trans neurosporene + H2O
- SABIO-RK: H2O + Neurosporene = 1-Hydroxyneurosporene

Names: carotenoid 1,2-hydratase
EC numbers: 4.2.1.131 (carotenoid 1,2-hydratase)
Source identifiers: MetaCyc RXN-10665, SABIO-RK 15626
MetaNetX MNXR198722
